Reaction: D-galactose (MNXM1108176) + XXXG xyloglucan oligosaccharide (MNXM5333) = XLXG xyloglucan oligosaccharide (MNXM9239) + H2O (WATER)
Mass and charge balanced.
Compounds:
- D-galactose (MNXM1108176; chebi:4139), C6H12O6, charge 0, SMILES OC[C@H]1OC(O)[C@H](O)[C@@H](O)[C@H]1O
- XXXG xyloglucan oligosaccharide (MNXM5333; metacycM:CPD-13375), C39H66O33, charge 0, SMILES OC[C@H]1OC(O)[C@H](O)[C@@H](O)[C@@H]1O[C@@H]1O[C@H](CO[C@H]2OC[C@@H](O)[C@H](O)[C@H]2O)[C@@H](O[C@@H]2O[C@H](CO[C@H]3OC[C@@H](O)[C@H](O)[C@H]3O)[C@@H](O[C@@H]3O[C@H](CO[C@H]4OC[C@@H](O)[C@H](O)[C@H]4O)[C@@H](O)[C@H](O)[C@H]3O)[C@H](O)[C@H]2O)[C@H](O)[C@H]1O
- XLXG xyloglucan oligosaccharide (MNXM9239; metacycM:CPD-13377), C45H76O38, charge 0, SMILES OC[C@H]1O[C@@H](O[C@H]2[C@@H](OC[C@H]3O[C@@H](O[C@H]4[C@H](O)[C@@H](O)[C@H](O[C@H]5[C@H](O)[C@@H](O)C(O)O[C@@H]5CO)O[C@@H]4CO[C@H]4OC[C@@H](O)[C@H](O)[C@H]4O)[C@H](O)[C@@H](O)[C@@H]3O[C@@H]3O[C@H](CO[C@H]4OC[C@@H](O)[C@H](O)[C@H]4O)[C@@H](O)[C@H](O)[C@H]3O)OC[C@@H](O)[C@@H]2O)[C@H](O)[C@@H](O)[C@H]1O
- H2O (WATER; mnx:WATER), H2O, charge 0, SMILES [H]O[H]

The same reaction in each source database:
- MetaCyc: XLXG xyloglucan oligosaccharide + H2O => XXXG xyloglucan oligosaccharide + D-galactopyranose
- ModelSEED: H2O + XLXG xyloglucan oligosaccharide = Galactose + XXXG xyloglucan oligosaccharide

Names: xyloglucan XLXG oligosaccharide beta-galactosidase; beta-galactosidase
EC numbers: 3.2.1.23 (beta-galactosidase)
Source identifiers: MetaCyc RXN-12399, ModelSEED rxn47944
MetaNetX MNXR117527
